alanylproline-4-nitroanilide
Homo sapiens, Comparative Toxicogenomics Database, MeSH C083013

Interactions in context:
- DPP4 protein results in increased cleavage of alanylproline-4-nitroanilide (PMID 17287297)
- DPP7 protein results in increased cleavage of alanylproline-4-nitroanilide (PMID 17287297)
- UAMC00039 inhibits the reaction [DPP7 protein results in increased cleavage of alanylproline-4-nitroanilide] (PMID 17287297)
- DPP8 protein results in increased cleavage of alanylproline-4-nitroanilide (PMID 17287297)
- [UAMC00132 results in decreased activity of [DPP9 protein co-treated with DPP8 protein]] which results in decreased cleavage of alanylproline-4-nitroanilide (PMID 17287297)
